Possible Homo sapiens genes, matched automatically to the figure's text: SULT1A3, SULT1A4, SLX1A-SULT1A3, MBNL1, EPX, CPP

Caption: Models of NMDA-dependent memory formation.A, In the accepted model, an event is accompanied by the release of glutamate-activating NMDA receptors. The resulting influx of calcium leads to early plasticity (EPNMDA) supporting short-term memory (STM). Subsequent activation of kinases and protein synthesis (K, PS) in the cell leads to NMDA-dependent late plasticity (LPNMDA) that supports long-term memory (LTM). B, CPP blocks the EPNMDApathway (dotted line), but STM is still observed, suggesting the presence of an NMDA-independent early plasticity (EPX) that exists in parallel with the NMDA pathway. Consequently, testing at 24 hr reveals no LTM. Although consistent with experiment 1, this model is not consistent with experiment 2, which showed preserved LTM at 48 hr.C, To account for the preserved LTM at 48 hr (experiment 2), which was blocked by CPP injected on the rest day (experiment 4), we suggest that NMDA-independent early plasticity (EPX) is followed by prolonged activity in a glutamatergic circuit. On day 2, CPP has worn off, and NMDA receptors are again available for EPNMDA and LPNMDA processes that support long-term extinction memory from day 3 onward. Thus, under these circumstances, NMDA receptors can be activated after learning to consolidate extinction memory.
Paper: Consolidation of Extinction Learning Involves Transfer from NMDA-Independent to NMDA-Dependent Memory. Edwin Santini, et al. J Neurosci. 2001 Nov 15;21(22):9009-9017. PMC6762277, F6
Pathway figure: Models of NMDA-dependent memory formation.A, In the accepted model, an event is accompanied by the release of glutamate-activating NMDA receptors
